Organism: Pseudomonas aeruginosa PAO1
General function: Involved in nucleoside-triphosphate diphosphatase activity
Specific function: Specific function unknown

Protein: Protein mazG (mazG, PA0935)